L-Glutamate <=> L-Glutamate 5-semialdehyde
KEGG reaction R13554

## Equation
L-Glutamate <=> L-Glutamate 5-semialdehyde

## Compounds
  L-Glutamate (C00025, C5H9NO4)
  L-Glutamate 5-semialdehyde (C01165, C5H9NO3)

## Pathways
  Carbapenem biosynthesis (map00332)

## Orthologs
  thienamycin biosynthesis protein ThnN (thnN, K18538)
  thienamycin biosynthesis protein ThnO (thnO, K18539)

## Comment
  unclear reaction
